MNXR144008: reaction in the MetaNetX namespace

Reaction: (R)-dihydrolipoate (MNXM1370825) + NADP(+) (MNXM5) = (R)-lipoate (MNXM1371179) + H(+) (MNXM1) + NADPH (MNXM738702)
Mass and charge balanced.
Compounds:
- (R)-dihydrolipoate (MNXM1370825; chebi:83093), C8H15O2S2, charge -1, SMILES O=C([O-])CCCC[C@@H](S)CCS
- NADP(+) (MNXM5; chebi:58349), C21H25N7O17P3, charge -3, SMILES NC(=O)C1=CC=C[N+]([C@@H]2O[C@H](COP(=O)([O-])OP(=O)([O-])OC[C@H]3O[C@@H](N4C=NC5=C4N=CN=C5N)[C@H](OP(=O)([O-])[O-])[C@@H]3O)[C@@H](O)[C@H]2O)=C1
- (R)-lipoate (MNXM1371179; chebi:83088), C8H13O2S2, charge -1, SMILES O=C([O-])CCCC[C@@H]1CCSS1
- H(+) (MNXM1; mnx:PROTON), H, charge 1, SMILES [H+]
- NADPH (MNXM738702; chebi:57783), C21H26N7O17P3, charge -4, SMILES NC(=O)C1=CN([C@@H]2O[C@H](COP(=O)([O-])OP(=O)([O-])OC[C@H]3O[C@@H](N4C=NC5=C4N=CN=C5N)[C@H](OP(=O)([O-])[O-])[C@@H]3O)[C@@H](O)[C@H]2O)C=CC1
EC numbers: 1.8.1

The same reaction in each source database:
- MetaCyc RXN-18328: dihydrolipoate + NADP+ <=> (R)-lipoate + NADPH + H+
- ModelSEED rxn41602: NADP + Dihydrolipoate = NADPH + H+ + (R)-Lipoic acid
